Functional roles, each with the reactions it catalyses.

Pterin-4-alpha-carbinolamine dehydratase (EC 4.2.1.96)
  rxn03236: 4a-Hydroxytetrahydrobiopterin <=> H2O + Dihydrobiopterin

Name of this SEED subsystem: Frankia C1 regulator
Class: Experimental Subsystems